Dolastatin 15
KEGG compound C19899
Also called: NSC 617668

[Properties]
Formula: C45H68N6O9
Exact mass: 836.5048
Mol weight: 837.06

[Cross-references]
CAS: 123884-00-4
PubChem: 135626365
